Gluconeogenesis in Escherichia coli O45:K1 (strain S88 / ExPEC)

Class: Carbohydrate biosynthesis

Member: Phosphoenolpyruvate carboxykinase (ATP), gene pckA (ECS88_3790), UniProt B7MDM9, EC 4.1.1.49
  oxaloacetate + ATP = phosphoenolpyruvate + ADP + CO2 [RHEA:18617]
  Cofactors: Mn(2+)
  Location: Cytoplasm
  Function: Involved in the gluconeogenesis. Catalyzes the conversion of oxaloacetate (OAA) to phosphoenolpyruvate (PEP) through direct phosphoryl transfer between the nucleoside triphosphate and OAA.
  Evidence for the pathway: by sequence model
Member: Glucose-6-phosphate isomerase, gene pgi (ECS88_4498), UniProt B7MJ15, EC 5.3.1.9
  alpha-D-glucose 6-phosphate = beta-D-fructose 6-phosphate [RHEA:11816]
  Location: Cytoplasm
  Function: Catalyzes the reversible isomerization of glucose-6-phosphate to fructose-6-phosphate.
  Evidence for the pathway: by sequence model
Member: Triosephosphate isomerase, gene tpiA (ECS88_4369), UniProt B7MI51, EC 5.3.1.1
  D-glyceraldehyde 3-phosphate = dihydroxyacetone phosphate [RHEA:18585]
  Location: Cytoplasm
  Evidence for the pathway: by sequence model
